Glucose (part 2 of 16)
Mus musculus, Comparative Toxicogenomics Database, MeSH D005947

- [lard co-treated with Cholesterol, Dietary co-treated with Dietary Sucrose co-treated with Fructose co-treated with Glucose co-treated with 2,4-Dichlorophenoxyacetic Acid] results in increased expression of ART2B mRNA (PMID 37567420)
- [lard co-treated with Cholesterol, Dietary co-treated with Dietary Sucrose co-treated with Fructose co-treated with Glucose] results in decreased expression of ASCL1 mRNA (PMID 37567420)
- [lard co-treated with Cholesterol, Dietary co-treated with Dietary Sucrose co-treated with Fructose co-treated with Glucose co-treated with 2,4-Dichlorophenoxyacetic Acid] results in decreased expression of ASPG mRNA (PMID 37567420)
- [lard co-treated with Cholesterol, Dietary co-treated with Dietary Sucrose co-treated with Fructose co-treated with Glucose co-treated with Herbicides] results in increased expression of ASPN mRNA (PMID 37567420)
- [imeglimin co-treated with Glucose] results in increased expression of ATF3 mRNA (PMID 34588186)
- [lard co-treated with Cholesterol, Dietary co-treated with Dietary Sucrose co-treated with Fructose co-treated with Glucose] results in increased expression of ATF3 mRNA (PMID 37567420)
- fucoxanthin inhibits the reaction [Glucose results in increased expression of ATG10 mRNA] (PMID 33448797)
- fucoxanthin inhibits the reaction [Glucose results in decreased expression of ATP2A1 mRNA] (PMID 33448797)
- [lard co-treated with Cholesterol, Dietary co-treated with Dietary Sucrose co-treated with Fructose co-treated with Glucose co-treated with Glyphosate] results in increased expression of B2M mRNA (PMID 37567420)
- [lard co-treated with Cholesterol, Dietary co-treated with Dietary Sucrose co-treated with Fructose co-treated with Glucose] results in decreased expression of B3GNT6 mRNA (PMID 37567420)
- [lard co-treated with Cholesterol, Dietary co-treated with Dietary Sucrose co-treated with Fructose co-treated with Glucose] results in decreased expression of B4GALNT4 mRNA (PMID 37567420)
- [lard co-treated with Cholesterol, Dietary co-treated with Dietary Sucrose co-treated with Fructose co-treated with Glucose co-treated with Herbicides] results in increased expression of B9D1OS mRNA (PMID 37567420)
- Glucose results in decreased phosphorylation of and results in decreased activity of BAD protein (PMID 20370652)
- [Resveratrol results in increased activity of SIRT1 protein] inhibits the reaction [Glucose results in decreased phosphorylation of and results in decreased activity of BAD protein] (PMID 20370652)
- fucoxanthin inhibits the reaction [Glucose results in increased expression of BAMBI mRNA] (PMID 33448797)
- [lard co-treated with Cholesterol, Dietary co-treated with Dietary Sucrose co-treated with Fructose co-treated with Glucose co-treated with Herbicides] results in increased expression of BARX2 mRNA (PMID 37567420)
- [lard co-treated with Cholesterol, Dietary co-treated with Dietary Sucrose co-treated with Fructose co-treated with Glucose co-treated with Glyphosate] results in increased expression of BATF2 mRNA (PMID 37567420)
- 2-(1,3-benzodioxol-5-yl)-N-(5-methyl-4-(1-(2-methylbenzoyl)-2,3-dihydroindol-5-yl)-1,3-thiazol-2-yl)acetamide inhibits the reaction [Isoflurane inhibits the reaction [[Glucose deficiency co-treated with Oxygen deficiency] results in increased expression of BAX mRNA]] (PMID 33508982)
- 2-(1,3-benzodioxol-5-yl)-N-(5-methyl-4-(1-(2-methylbenzoyl)-2,3-dihydroindol-5-yl)-1,3-thiazol-2-yl)acetamide inhibits the reaction [Isoflurane inhibits the reaction [[Glucose deficiency co-treated with Oxygen deficiency] results in increased expression of BAX protein]] (PMID 33508982)
- 2-(1,3-benzodioxol-5-yl)-N-(5-methyl-4-(1-(2-methylbenzoyl)-2,3-dihydroindol-5-yl)-1,3-thiazol-2-yl)acetamide promotes the reaction [[Glucose deficiency co-treated with Oxygen deficiency] results in increased expression of BAX mRNA] (PMID 33508982)
- 2-(1,3-benzodioxol-5-yl)-N-(5-methyl-4-(1-(2-methylbenzoyl)-2,3-dihydroindol-5-yl)-1,3-thiazol-2-yl)acetamide promotes the reaction [[Glucose deficiency co-treated with Oxygen deficiency] results in increased expression of BAX protein] (PMID 33508982)
- 8-dibenzothiophen-4-yl-2-morpholin-4-yl-chromen-4-one promotes the reaction [[Glucose co-treated with Bupivacaine] results in increased expression of BAX protein] (PMID 31672611)
- atractylenolide III inhibits the reaction [[Oxygen deficiency co-treated with Glucose deficiency] results in increased expression of BAX protein] (PMID 39326406)
- CEBPB protein inhibits the reaction [Glucose results in increased expression of BAX protein] (PMID 29266779)
- Edaravone inhibits the reaction [[Oxygen deficiency co-treated with Glucose deficiency] results in increased expression of BAX protein] (PMID 39326406)
- gastrodin inhibits the reaction [Glucose results in increased expression of BAX protein] (PMID 33764184)
- [Glucose co-treated with Bupivacaine] results in increased expression of BAX protein (PMID 31672611)
- [Glucose deficiency co-treated with Oxygen deficiency] results in increased expression of BAX mRNA (PMID 33508982)
- [Glucose deficiency co-treated with Oxygen deficiency] results in increased expression of BAX protein (PMID 33508982, 33759271)
- HIF1A protein affects the reaction [[Glucose deficiency co-treated with Oxygen deficiency] results in increased expression of BAX protein] (PMID 33759271)
- HIF1A protein affects the reaction [MIR186 mRNA affects the reaction [[Glucose deficiency co-treated with Oxygen deficiency] results in increased expression of BAX protein]] (PMID 33759271)
- Isoflurane inhibits the reaction [2-(1,3-benzodioxol-5-yl)-N-(5-methyl-4-(1-(2-methylbenzoyl)-2,3-dihydroindol-5-yl)-1,3-thiazol-2-yl)acetamide promotes the reaction [[Glucose deficiency co-treated with Oxygen deficiency] results in increased expression of BAX mRNA]] (PMID 33508982)
- Isoflurane inhibits the reaction [2-(1,3-benzodioxol-5-yl)-N-(5-methyl-4-(1-(2-methylbenzoyl)-2,3-dihydroindol-5-yl)-1,3-thiazol-2-yl)acetamide promotes the reaction [[Glucose deficiency co-treated with Oxygen deficiency] results in increased expression of BAX protein]] (PMID 33508982)
- Isoflurane inhibits the reaction [[Glucose deficiency co-treated with Oxygen deficiency] results in increased expression of BAX mRNA] (PMID 33508982)
- Isoflurane inhibits the reaction [[Glucose deficiency co-treated with Oxygen deficiency] results in increased expression of BAX protein] (PMID 33508982)
- MIR186 mRNA affects the reaction [[Glucose deficiency co-treated with Oxygen deficiency] results in increased expression of BAX protein] (PMID 33759271)
- MIR186 mRNA inhibits the reaction [[Glucose deficiency co-treated with Oxygen deficiency] results in increased expression of BAX protein] (PMID 33759271)
- [Oxygen deficiency co-treated with Glucose deficiency] results in increased expression of BAX (PMID 25238743)
- [Oxygen deficiency co-treated with Glucose deficiency] results in increased expression of BAX protein (PMID 24682241, 39326406)
- [Oxygen deficiency co-treated with Glucose deficiency] results in increased expression of BAX protein modified form (PMID 28675767)
- Resveratrol inhibits the reaction [[Oxygen deficiency co-treated with Glucose deficiency] results in increased expression of BAX protein] (PMID 24682241)
- SIRT7 protein inhibits the reaction [[Oxygen deficiency co-treated with Glucose deficiency] results in increased expression of BAX protein] (PMID 28675767)
- U 0126 inhibits the reaction [[Oxygen deficiency co-treated with Glucose deficiency] results in increased expression of BAX protein] (PMID 24682241)
- Valsartan inhibits the reaction [Glucose results in increased expression of BAX protein] (PMID 29266779)
- [Oxygen deficiency co-treated with Glucose deficiency] results in increased expression of BBC3 protein modified form (PMID 28675767)
- SIRT7 protein inhibits the reaction [[Oxygen deficiency co-treated with Glucose deficiency] results in increased expression of BBC3 protein] (PMID 28675767)
- [lard co-treated with Cholesterol, Dietary co-treated with Dietary Sucrose co-treated with Fructose co-treated with Glucose] results in decreased expression of BCAS3OS1 mRNA (PMID 37567420)
- fucoxanthin inhibits the reaction [Glucose results in increased expression of BCHE mRNA] (PMID 33448797)
- [lard co-treated with Cholesterol, Dietary co-treated with Dietary Sucrose co-treated with Fructose co-treated with Glucose co-treated with Glyphosate] results in decreased expression of BCL11A mRNA (PMID 37567420)
- 2-(1,3-benzodioxol-5-yl)-N-(5-methyl-4-(1-(2-methylbenzoyl)-2,3-dihydroindol-5-yl)-1,3-thiazol-2-yl)acetamide inhibits the reaction [Isoflurane inhibits the reaction [[Glucose deficiency co-treated with Oxygen deficiency] results in decreased expression of BCL2 mRNA]] (PMID 33508982)
- 2-(1,3-benzodioxol-5-yl)-N-(5-methyl-4-(1-(2-methylbenzoyl)-2,3-dihydroindol-5-yl)-1,3-thiazol-2-yl)acetamide inhibits the reaction [Isoflurane inhibits the reaction [[Glucose deficiency co-treated with Oxygen deficiency] results in decreased expression of BCL2 protein]] (PMID 33508982)
- 2-(1,3-benzodioxol-5-yl)-N-(5-methyl-4-(1-(2-methylbenzoyl)-2,3-dihydroindol-5-yl)-1,3-thiazol-2-yl)acetamide promotes the reaction [[Glucose deficiency co-treated with Oxygen deficiency] results in decreased expression of BCL2 mRNA] (PMID 33508982)
- 2-(1,3-benzodioxol-5-yl)-N-(5-methyl-4-(1-(2-methylbenzoyl)-2,3-dihydroindol-5-yl)-1,3-thiazol-2-yl)acetamide promotes the reaction [[Glucose deficiency co-treated with Oxygen deficiency] results in decreased expression of BCL2 protein] (PMID 33508982)
- 8-dibenzothiophen-4-yl-2-morpholin-4-yl-chromen-4-one promotes the reaction [[Glucose co-treated with Bupivacaine] results in decreased expression of BCL2 protein] (PMID 31672611)
- atractylenolide III inhibits the reaction [[Oxygen deficiency co-treated with Glucose deficiency] results in decreased expression of BCL2 protein] (PMID 39326406)
- cyclopamine inhibits the reaction [[Oxygen deficiency co-treated with Glucose deficiency] results in increased expression of BCL2 mRNA] (PMID 27481074)
- cyclopamine inhibits the reaction [polydatin promotes the reaction [[Oxygen deficiency co-treated with Glucose deficiency] results in increased expression of BCL2 mRNA]] (PMID 27481074)
- gastrodin inhibits the reaction [Glucose results in decreased expression of BCL2 protein] (PMID 33764184)
- [Glucose co-treated with Bupivacaine] results in decreased expression of BCL2 protein (PMID 31672611)
- [Glucose deficiency co-treated with Oxygen deficiency] results in decreased expression of BCL2 mRNA (PMID 33508982)
- [Glucose deficiency co-treated with Oxygen deficiency] results in decreased expression of BCL2 protein (PMID 33508982, 33759271)
- HIF1A protein affects the reaction [[Glucose deficiency co-treated with Oxygen deficiency] results in decreased expression of BCL2 protein] (PMID 33759271)
- HIF1A protein affects the reaction [MIR186 mRNA affects the reaction [[Glucose deficiency co-treated with Oxygen deficiency] results in decreased expression of BCL2 protein]] (PMID 33759271)
- Isoflurane inhibits the reaction [2-(1,3-benzodioxol-5-yl)-N-(5-methyl-4-(1-(2-methylbenzoyl)-2,3-dihydroindol-5-yl)-1,3-thiazol-2-yl)acetamide promotes the reaction [[Glucose deficiency co-treated with Oxygen deficiency] results in decreased expression of BCL2 mRNA]] (PMID 33508982)
- Isoflurane inhibits the reaction [2-(1,3-benzodioxol-5-yl)-N-(5-methyl-4-(1-(2-methylbenzoyl)-2,3-dihydroindol-5-yl)-1,3-thiazol-2-yl)acetamide promotes the reaction [[Glucose deficiency co-treated with Oxygen deficiency] results in decreased expression of BCL2 protein]] (PMID 33508982)
- Isoflurane inhibits the reaction [[Glucose deficiency co-treated with Oxygen deficiency] results in decreased expression of BCL2 mRNA] (PMID 33508982)
- Isoflurane inhibits the reaction [[Glucose deficiency co-treated with Oxygen deficiency] results in decreased expression of BCL2 protein] (PMID 33508982)
- linderalactone inhibits the reaction [Glucose results in decreased expression of BCL2 protein] (PMID 37757635)
- MIR186 mRNA affects the reaction [[Glucose deficiency co-treated with Oxygen deficiency] results in decreased expression of BCL2 protein] (PMID 33759271)
- MIR186 mRNA inhibits the reaction [[Glucose deficiency co-treated with Oxygen deficiency] results in decreased expression of BCL2 protein] (PMID 33759271)
- MIR210 mRNA inhibits the reaction [[Oxygen deficiency co-treated with Glucose deficiency] results in decreased expression of BCL2 mRNA] (PMID 23108914)
- [Oxygen deficiency co-treated with Glucose deficiency] results in decreased expression of BCL2 mRNA (PMID 23108914)
- [Oxygen deficiency co-treated with Glucose deficiency] results in decreased expression of BCL2 protein (PMID 23108914, 24682241, 39326406)
- [Oxygen deficiency co-treated with Glucose deficiency] results in increased expression of BCL2 mRNA (PMID 27481074)
- polydatin promotes the reaction [[Oxygen deficiency co-treated with Glucose deficiency] results in increased expression of BCL2 mRNA] (PMID 27481074)
- Resveratrol inhibits the reaction [[Oxygen deficiency co-treated with Glucose deficiency] results in decreased expression of BCL2 protein] (PMID 24682241)
- U 0126 inhibits the reaction [[Oxygen deficiency co-treated with Glucose deficiency] results in decreased expression of BCL2 protein] (PMID 24682241)
- [lard co-treated with Cholesterol, Dietary co-treated with Dietary Sucrose co-treated with Fructose co-treated with Glucose co-treated with Glyphosate] results in increased expression of BCL2A1D mRNA (PMID 37567420)
- [lard co-treated with Cholesterol, Dietary co-treated with Dietary Sucrose co-treated with Fructose co-treated with Glucose co-treated with Herbicides] results in increased expression of BCO1 mRNA (PMID 37567420)
- 2-(4-morpholinyl)-8-phenyl-4H-1-benzopyran-4-one inhibits the reaction [Calcitriol inhibits the reaction [Glucose results in increased expression of BECN1 protein]] (PMID 33450223)
- Calcitriol inhibits the reaction [Glucose results in increased expression of BECN1 protein] (PMID 33450223)
- FOXO1 protein inhibits the reaction [Calcitriol inhibits the reaction [Glucose results in increased expression of BECN1 protein]] (PMID 33450223)
- HU 308 inhibits the reaction [Glucose results in decreased expression of BECN1 protein] (PMID 30459625)
- [lard co-treated with Cholesterol, Dietary co-treated with Dietary Sucrose co-treated with Fructose co-treated with Glucose co-treated with Herbicides] results in decreased expression of BEGAIN mRNA (PMID 37567420)
- 2-(4-morpholinyl)-8-phenyl-4H-1-benzopyran-4-one inhibits the reaction [Calcitriol inhibits the reaction [Glucose results in decreased expression of BGLAP protein]] (PMID 33450223)
- 3'-O-(4-benzoyl)benzoyladenosine 5'-triphosphate affects the reaction [Glucose results in decreased expression of BGLAP mRNA] (PMID 31702818)
- Calcitriol inhibits the reaction [Glucose results in decreased expression of BGLAP mRNA] (PMID 33450223)
- coomassie Brilliant Blue affects the reaction [Glucose results in decreased expression of BGLAP mRNA] (PMID 31702818)
- FOXO1 protein inhibits the reaction [Calcitriol inhibits the reaction [Glucose results in decreased expression of BGLAP mRNA]] (PMID 33450223)
- P2RX7 protein affects the reaction [coomassie Brilliant Blue affects the reaction [Glucose results in decreased expression of BGLAP mRNA]] (PMID 31702818)
- P2RX7 protein affects the reaction [Glucose results in decreased expression of BGLAP mRNA] (PMID 31702818)
- Sirolimus inhibits the reaction [Calcitriol inhibits the reaction [Glucose results in decreased expression of BGLAP mRNA]] (PMID 33450223)
- [lard co-treated with Cholesterol, Dietary co-treated with Dietary Sucrose co-treated with Fructose co-treated with Glucose] results in increased expression of BHMT mRNA (PMID 37567420)
- fucoxanthin inhibits the reaction [Glucose results in decreased expression of BMP8B mRNA] (PMID 33448797)
- [lard co-treated with Cholesterol, Dietary co-treated with Dietary Sucrose co-treated with Fructose co-treated with Glucose co-treated with Glyphosate] results in increased expression of BMPER mRNA (PMID 37567420)
- [lard co-treated with Cholesterol, Dietary co-treated with Dietary Sucrose co-treated with Fructose co-treated with Glucose co-treated with Glyphosate] results in increased expression of BST2 mRNA (PMID 37567420)
- [lard co-treated with Cholesterol, Dietary co-treated with Dietary Sucrose co-treated with Fructose co-treated with Glucose] results in increased expression of BTBD17 mRNA (PMID 37567420)
- [lard co-treated with Cholesterol, Dietary co-treated with Dietary Sucrose co-treated with Fructose co-treated with Glucose co-treated with Herbicides] results in decreased expression of C3 mRNA (PMID 37567420)
- [lard co-treated with Cholesterol, Dietary co-treated with Dietary Sucrose co-treated with Fructose co-treated with Glucose] results in increased expression of C3 mRNA (PMID 37567420)
- [Oxygen deficiency co-treated with Glucose deficiency] results in increased expression of C3 mRNA (PMID 23199288)
- [lard co-treated with Cholesterol, Dietary co-treated with Dietary Sucrose co-treated with Fructose co-treated with Glucose co-treated with Glyphosate] results in increased expression of C4B mRNA (PMID 37567420)
- [lard co-treated with Cholesterol, Dietary co-treated with Dietary Sucrose co-treated with Fructose co-treated with Glucose] results in increased expression of C5AR1 mRNA (PMID 37567420)
- [lard co-treated with Cholesterol, Dietary co-treated with Dietary Sucrose co-treated with Fructose co-treated with Glucose co-treated with Glyphosate] results in decreased expression of CABP4 mRNA (PMID 37567420)
- [lard co-treated with Cholesterol, Dietary co-treated with Dietary Sucrose co-treated with Fructose co-treated with Glucose co-treated with 2,4-Dichlorophenoxyacetic Acid] results in increased expression of CACNA1S mRNA (PMID 37567420)
- [lard co-treated with Cholesterol, Dietary co-treated with Dietary Sucrose co-treated with Fructose co-treated with Glucose] results in increased expression of CALCA mRNA (PMID 37567420)
- [lard co-treated with Cholesterol, Dietary co-treated with Dietary Sucrose co-treated with Fructose co-treated with Glucose co-treated with Herbicides] results in decreased expression of CAR15 mRNA (PMID 37567420)
- [lard co-treated with Cholesterol, Dietary co-treated with Dietary Sucrose co-treated with Fructose co-treated with Glucose co-treated with Herbicides] results in increased expression of CAR3 mRNA (PMID 37567420)
- Acetylcysteine inhibits the reaction [Glucose results in increased cleavage of CASP1 protein] (PMID 27783111)
- FOXO3 protein promotes the reaction [Glucose results in increased cleavage of and results in increased activity of CASP1 protein] (PMID 20370652)
- Glucose results in increased cleavage of and results in increased activity of CASP1 protein (PMID 20370652)
- Glucose results in increased expression of and results in increased cleavage of CASP1 protein (PMID 34212273)
- TRPM7 protein affects the reaction [Glucose results in increased cleavage of CASP12 protein] (PMID 30076216)
- waixenicin A inhibits the reaction [Glucose results in increased cleavage of CASP12 protein] (PMID 30076216)
- 2-(1,3-benzodioxol-5-yl)-N-(5-methyl-4-(1-(2-methylbenzoyl)-2,3-dihydroindol-5-yl)-1,3-thiazol-2-yl)acetamide inhibits the reaction [Isoflurane inhibits the reaction [[Glucose deficiency co-treated with Oxygen deficiency] results in increased cleavage of CASP3 protein]] (PMID 33508982)
- 2-(1,3-benzodioxol-5-yl)-N-(5-methyl-4-(1-(2-methylbenzoyl)-2,3-dihydroindol-5-yl)-1,3-thiazol-2-yl)acetamide inhibits the reaction [Isoflurane inhibits the reaction [[Glucose deficiency co-treated with Oxygen deficiency] results in increased expression of CASP3 mRNA]] (PMID 33508982)
- 2-(1,3-benzodioxol-5-yl)-N-(5-methyl-4-(1-(2-methylbenzoyl)-2,3-dihydroindol-5-yl)-1,3-thiazol-2-yl)acetamide promotes the reaction [[Glucose deficiency co-treated with Oxygen deficiency] results in increased cleavage of CASP3 protein] (PMID 33508982)
- 2-(1,3-benzodioxol-5-yl)-N-(5-methyl-4-(1-(2-methylbenzoyl)-2,3-dihydroindol-5-yl)-1,3-thiazol-2-yl)acetamide promotes the reaction [[Glucose deficiency co-treated with Oxygen deficiency] results in increased expression of CASP3 mRNA] (PMID 33508982)
- atractylenolide III inhibits the reaction [[Oxygen deficiency co-treated with Glucose deficiency] results in increased expression of CASP3 protein] (PMID 39326406)
- Edaravone inhibits the reaction [[Oxygen deficiency co-treated with Glucose deficiency] results in increased expression of CASP3 protein] (PMID 39326406)
- FOXO3 protein promotes the reaction [Glucose results in increased cleavage of and results in increased activity of CASP3 protein] (PMID 20370652)
- gastrodin inhibits the reaction [Glucose results in increased cleavage of CASP3 protein] (PMID 33764184)
- [Glucose deficiency co-treated with Oxygen deficiency] results in increased cleavage of CASP3 protein (PMID 33508982, 33759271)
- [Glucose deficiency co-treated with Oxygen deficiency] results in increased expression of CASP3 mRNA (PMID 33508982)
- [Glucose deficiency co-treated with Simvastatin] results in increased cleavage of CASP3 protein (PMID 17928392)
- Glucose deficiency inhibits the reaction [Arsenic Trioxide results in increased expression of CASP3 protein modified form] (PMID 29095437)
- Glucose results in increased cleavage of and results in increased activity of CASP3 protein (PMID 20370652)
- HIF1A protein affects the reaction [[Glucose deficiency co-treated with Oxygen deficiency] results in increased cleavage of CASP3 protein] (PMID 33759271)
- HIF1A protein affects the reaction [MIR186 mRNA affects the reaction [[Glucose deficiency co-treated with Oxygen deficiency] results in increased cleavage of CASP3 protein]] (PMID 33759271)
- imeglimin inhibits the reaction [Glucose results in increased cleavage of CASP3 protein] (PMID 38334676)
- INO 1001 inhibits the reaction [Glucose results in increased activity of CASP3 protein] (PMID 17065336)
- Isoflurane inhibits the reaction [2-(1,3-benzodioxol-5-yl)-N-(5-methyl-4-(1-(2-methylbenzoyl)-2,3-dihydroindol-5-yl)-1,3-thiazol-2-yl)acetamide promotes the reaction [[Glucose deficiency co-treated with Oxygen deficiency] results in increased cleavage of CASP3 protein]] (PMID 33508982)
- Isoflurane inhibits the reaction [2-(1,3-benzodioxol-5-yl)-N-(5-methyl-4-(1-(2-methylbenzoyl)-2,3-dihydroindol-5-yl)-1,3-thiazol-2-yl)acetamide promotes the reaction [[Glucose deficiency co-treated with Oxygen deficiency] results in increased expression of CASP3 mRNA]] (PMID 33508982)
- Isoflurane inhibits the reaction [[Glucose deficiency co-treated with Oxygen deficiency] results in increased cleavage of CASP3 protein] (PMID 33508982)
- Isoflurane inhibits the reaction [[Glucose deficiency co-treated with Oxygen deficiency] results in increased expression of CASP3 mRNA] (PMID 33508982)
- linderalactone inhibits the reaction [Glucose results in increased cleavage of CASP3 protein] (PMID 37757635)
- MIR144 mRNA promotes the reaction [[Oxygen deficiency co-treated with Glucose deficiency] results in increased activity of CASP3 protein] (PMID 29457851)
- MIR186 mRNA affects the reaction [[Glucose deficiency co-treated with Oxygen deficiency] results in increased cleavage of CASP3 protein] (PMID 33759271)
- MIR186 mRNA inhibits the reaction [[Glucose deficiency co-treated with Oxygen deficiency] results in increased cleavage of CASP3 protein] (PMID 33759271)
- MIR322 affects the reaction [Glucose results in increased cleavage of CASP3 protein] (PMID 25516495)
- N-(oxo-5,6-dihydrophenanthridin-2-yl)-N,N-dimethylacetamide hydrochloride inhibits the reaction [Glucose results in increased activity of CASP3 protein] (PMID 17065336)
- [Oxygen deficiency co-treated with Glucose deficiency] results in increased activity of CASP3 protein (PMID 25238743, 25488258, 28675767)
- [Oxygen deficiency co-treated with Glucose deficiency] results in increased cleavage of CASP3 protein (PMID 24682241)
- [Oxygen deficiency co-treated with Glucose deficiency] results in increased expression of CASP3 protein (PMID 39326406)
- Resveratrol inhibits the reaction [[Oxygen deficiency co-treated with Glucose deficiency] results in increased activity of CASP3 protein] (PMID 25488258)
- Resveratrol inhibits the reaction [[Oxygen deficiency co-treated with Glucose deficiency] results in increased cleavage of CASP3 protein] (PMID 24682241)
- SIRT7 protein inhibits the reaction [[Oxygen deficiency co-treated with Glucose deficiency] results in increased activity of CASP3 protein] (PMID 28675767)
- TRAF3 affects the reaction [Glucose results in increased cleavage of CASP3 protein] (PMID 25516495)
- TRPM7 protein affects the reaction [Glucose results in increased cleavage of CASP3 protein] (PMID 30076216)
- U 0126 inhibits the reaction [[Oxygen deficiency co-treated with Glucose deficiency] results in increased cleavage of CASP3 protein] (PMID 24682241)
- VDAC1 protein inhibits the reaction [Resveratrol inhibits the reaction [[Oxygen deficiency co-treated with Glucose deficiency] results in increased activity of CASP3 protein]] (PMID 25488258)
- VDAC1 protein promotes the reaction [[Oxygen deficiency co-treated with Glucose deficiency] results in increased activity of CASP3 protein] (PMID 25488258)
- waixenicin A inhibits the reaction [Glucose results in increased cleavage of CASP3 protein] (PMID 30076216)
- zinc protoporphyrin inhibits the reaction [[Glucose deficiency co-treated with Simvastatin] results in increased cleavage of CASP3 protein] (PMID 17928392)
- fucoxanthin inhibits the reaction [Glucose results in increased expression of CASZ1 mRNA] (PMID 33448797)
- 4-benzyl-2-methyl-1,2,4-thiadiazolidine-3,5-dione inhibits the reaction [gastrodin inhibits the reaction [Glucose results in decreased activity of CAT protein]] (PMID 33764184)
- cyclopamine inhibits the reaction [polydatin inhibits the reaction [[Oxygen deficiency co-treated with Glucose deficiency] results in decreased activity of CAT protein]] (PMID 27481074)
- cyclopamine promotes the reaction [[Oxygen deficiency co-treated with Glucose deficiency] results in decreased activity of CAT protein] (PMID 27481074)
- gastrodin inhibits the reaction [Glucose results in decreased activity of CAT protein] (PMID 33764184)
- NFE2L2 protein affects the reaction [gastrodin inhibits the reaction [Glucose results in decreased activity of CAT protein]] (PMID 33764184)
- [Oxygen deficiency co-treated with Glucose deficiency] results in decreased activity of CAT protein (PMID 27481074)
- polydatin inhibits the reaction [[Oxygen deficiency co-treated with Glucose deficiency] results in decreased activity of CAT protein] (PMID 27481074)
- fucoxanthin inhibits the reaction [Glucose results in decreased expression of CCDC116 mRNA] (PMID 33448797)
- [lard co-treated with Cholesterol, Dietary co-treated with Dietary Sucrose co-treated with Fructose co-treated with Glucose] results in decreased expression of CCDC169 mRNA (PMID 37567420)
- [lard co-treated with Cholesterol, Dietary co-treated with Dietary Sucrose co-treated with Fructose co-treated with Glucose co-treated with Glyphosate] results in decreased expression of CCDC190 mRNA (PMID 37567420)
- [lard co-treated with Cholesterol, Dietary co-treated with Dietary Sucrose co-treated with Fructose co-treated with Glucose co-treated with Glyphosate] results in increased expression of CCL2 mRNA (PMID 37567420)
- [lard co-treated with Cholesterol, Dietary co-treated with Dietary Sucrose co-treated with Fructose co-treated with Glucose] results in increased expression of CCL2 mRNA (PMID 37567420)
- manganese chloride inhibits the reaction [Glucose results in increased secretion of CCL2 protein] (PMID 23329836)
- MIR27B mRNA affects the reaction [Glucose results in increased expression of CCL2 protein] (PMID 36243327)
- SNHG1 affects the reaction [Glucose results in increased expression of CCL2 mRNA] (PMID 36243327)
- SNHG1 affects the reaction [Glucose results in increased expression of CCL2 protein] (PMID 36243327)
- SNHG1 affects the reaction [MIR27B mRNA affects the reaction [Glucose results in increased expression of CCL2 protein]] (PMID 36243327)
- [lard co-treated with Cholesterol, Dietary co-treated with Dietary Sucrose co-treated with Fructose co-treated with Glucose] results in decreased expression of CCL28 mRNA (PMID 37567420)
- [lard co-treated with Cholesterol, Dietary co-treated with Dietary Sucrose co-treated with Fructose co-treated with Glucose] results in increased expression of CCL7 mRNA (PMID 37567420)
- [lard co-treated with Cholesterol, Dietary co-treated with Dietary Sucrose co-treated with Fructose co-treated with Glucose] results in increased expression of CCL9 mRNA (PMID 37567420)
- 2-(4-morpholinyl)-8-phenyl-4H-1-benzopyran-4-one inhibits the reaction [SMARCA4A protein inhibits the reaction [Glucose results in increased expression of CCN2 mRNA]] (PMID 33270355)
- SMARCA4A protein inhibits the reaction [Glucose results in increased expression of CCN2 mRNA] (PMID 33270355)
- [imeglimin co-treated with Glucose] results in increased expression of CCNA1 mRNA (PMID 34588186)
- [lard co-treated with Cholesterol, Dietary co-treated with Dietary Sucrose co-treated with Fructose co-treated with Glucose co-treated with Glyphosate] results in increased expression of CCNB1 mRNA (PMID 37567420)
